Relations of Homo sapiens KLHL1 in Comparative Toxicogenomics Database, through Pathway Commons

KLHL1 is affected by Arsenic [PMID 25304211]; S-(1,2-dichlorovinyl)-L-cysteine [PMID 35811015]; aflatoxin B1 [PMID 27153756, 30157460]; benzo[a]pyrene [PMID 27901495]; entinostat [PMID 27188386]; lipopolysaccharide [PMID 35811015]; sodium arsenite [PMID 28589171]; valproic acid [PMID 23179753, 27188386]; vorinostat [PMID 27188386].